amychelin A, amychelin B biosynthetic gene cluster from Amycolatopsis methanolica (MIBiG BGC0002544)

Organism: Amycolatopsis methanolica (NCBI taxon 1814)
Biosynthetic class: NRPS, Type I
Locus: MT001874.1, positions 1-39399
Annotation: completeness unknown, quality questionable.

Compounds
- amychelin A: SMILES C1C[C@H](C(=O)N(C1)O)NC(=O)[C@@H](CCCN(C=O)O)NC(=O)[C@H](CO)NC(=O)[C@@H](CO)NC(=O)[C@H](CO)NC(=O)[C@H]2COC(=N2)C3=CC=CC=C3O; database ids npatlas:NPA011646
- amychelin B: SMILES O=CN(O)CCC[C@@H](NC(=O)[C@H](CO)NC(=O)[C@@H](CO)NC(=O)[C@H](CO)NC(=O)[C@H]1COC(C2=CC=CC=C2O)=N1)C(=O)N[C@H](CCCNO)C(=O)O; database ids npatlas:NPA033452

Genes, in cluster order
- AMET_0593 (QIE08749.1; 312 aa, - strand): N-OH-Orn-formyltransferase. predicted role: biosynthetic, additional
- AMET_0594 (QIE08741.1; 439 aa, + strand): ornithine N-monooxygenase. predicted role: biosynthetic; domains Orn_monoox
- AMET_0595 (QIE08742.1; 436 aa, + strand): salicylate synthase. predicted role: biosynthetic; domains SalSyn
- AMET_0596 (QIE08747.1; 338 aa, - strand): transport system permease protein. predicted role: transport
- AMET_0597 (QIE08746.1; 351 aa, - strand): transport system permease protein. predicted role: transport
- AMET_0598 (QIE08740.1; 531 aa, - strand): salicylate-AMP ligase. predicted role: biosynthetic, additional; domain order AMP-binding
- AMET_0599 (QIE08743.1; 416 aa, + strand): major facilitator transporter. predicted role: transport
- AMET_0600 (QIE08750.1; 267 aa, + strand): alpha/beta hydrolase. predicted role: biosynthetic, additional; domains PF00561, Abhydrolase_6
- AMET_0601 (QIE08753.1; 68 aa, + strand): mbtH-like protein. predicted role: biosynthetic, additional
- AMET_0602 (QIE08736.1; 3818 aa, + strand): non-ribosomal peptide synthetase. predicted role: biosynthetic; domain order NRPS-COM_Nterm - Condensation_DCL - AMP-binding - PCP - Condensation_LCL - AMP-binding - PCP - Epimerization - TIGR01720 - Condensation_DCL - AMP-binding - PCP - Epimerization - TIGR01720
- AMET_0603 (QIE08737.1; 2391 aa, + strand): non-ribosomal peptide synthetase. predicted role: biosynthetic; domain order Condensation_LCL - AMP-binding - PCP - Condensation_LCL - AMP-binding - PCP - Epimerization
- AMET_0604 (QIE08738.1; 1127 aa, + strand): non-ribosomal peptide synthetase. predicted role: biosynthetic; domain order PP-binding - Heterocyclization - AMP-binding - PCP
- AMET_0605 (QIE08748.1; 338 aa, - strand): iron compound ABC ransporter, periplasmic. predicted role: transport
- AMET_0606 (QIE08739.1; 706 aa, - strand): glycogen debranching enzyme
- AMET_0607 (QIE08744.1; 405 aa, - strand): glycosyl transferase, group 1. predicted role: biosynthetic, additional; domains Glycos_transf_1
- AMET_0608 (QIE08745.1; 353 aa, - strand): MFS transporter. predicted role: transport
- AMET_0609 (QIE08752.1; 111 aa, - strand): Drug resistance transporter, EmrB/QacA
- AMET_0610 (QIE08751.1; 212 aa, + strand): TetR family transcriptional regulator. predicted role: regulatory

References: PMID 33186541